Category: receptor
Organism: Homo sapiens
Source: LRdb, role

Members (750):
ABCA1, ACKR1, ACKR2, ACKR3, ACKR4, ACVR1, ACVR1B, ACVR1C, ACVR2A, ACVR2B, ACVRL1, ADAM17, ADCY1, ADCY7, ADCY8, ADCY9, ADCYAP1R1, ADGRB2, ADGRE2, ADGRE5, ADGRG1, ADGRL1, ADGRL2, ADGRL4, ADIPOR1, ADIPOR2, ADORA1, ADORA2B, ADRA2A, ADRA2B, ADRB2, ADRB3, AGR2, AGTR1, AGTR2, ALCAM, ALK, ALOX5, AMFR, AMHR2, APCDD1, APLNR, APLP2, AQP1, AQP6, ART1, ASGR1, ASGR2, ASIC3, ATP1A3
ATP6AP2, ATRN, AVPR1A, AVPR1B, AVPR2, AXL, BAMBI, BCAM, BDKRB1, BDKRB2, BEX3, BMPR1A, BMPR1B, BMPR2, BOC, BRS3, C3AR1, C5AR1, C5AR2, CACHD1, CACNA1C, CALCR, CALCRL, CANX, CATSPER1, CAV1, CCKAR, CCKBR, CCR1, CCR10, CCR2, CCR3, CCR4, CCR5, CCR6, CCR7, CCR8, CCR9, CCRL2, CD109, CD151, CD177, CD180, CD19, CD1A, CD1B, CD1D, CD2, CD200R1, CD209
CD22, CD226, CD244, CD247, CD27, CD28, CD300LB, CD300LF, CD36, CD38, CD3D, CD3G, CD4, CD40, CD44, CD46, CD47, CD48, CD5, CD53, CD63, CD69, CD72, CD74, CD79A, CD80, CD81, CD82, CD8A, CD9, CD93, CD96, CDH10, CDH19, CDH2, CDH5, CDH6, CDH7, CDON, CEACAM1, CEACAM8, CELSR1, CFTR, CHRM1, CHRM3, CHRNA4, CLDN2, CLDN4, CLEC10A, CLEC12A
CLEC2B, CLEC2D, CLEC4M, CMKLR1, CMKLR2, CNGA2, CNR1, CNTFR, CNTN1, CNTNAP1, CNTNAP2, COL13A1, COL17A1, CR1, CR2, CRHR1, CRHR2, CRLF1, CSF1R, CSF2RA, CSF2RB, CSF3R, CSPG4, CTLA4, CX3CR1, CXCR1, CXCR2, CXCR3, CXCR4, CXCR5, CXCR6, DCBLD2, DCC, DCHS1, DDR1, DDR2, DPP4, DRD2, DRD4, DSG1, DSG2, DYSF, EDA2R, EDAR, EDNRA, EDNRB, EFNA3, EGFR, ENG, ENPEP
EPHA1, EPHA10, EPHA2, EPHA3, EPHA4, EPHA5, EPHA6, EPHA7, EPHA8, EPHB1, EPHB2, EPHB3, EPHB4, EPHB6, EPOR, ERAP1, ERBB2, ERBB3, ERBB4, ERG28, ESAM, EZR, F11R, F2R, F2RL1, F2RL2, F2RL3, F3, FAP, FAS, FCER1A, FCGR1A, FCGR2A, FCRL4, FGFR1, FGFR2, FGFR3, FGFR4, FGFRL1, FLT1, FLT3, FLT4, FPR1, FPR2, FPR3, FSHR, FXYD6, FZD1, FZD10, FZD2
FZD3, FZD4, FZD5, FZD6, FZD7, FZD8, FZD9, GABBR2, GALR1, GALR2, GALR3, GAS1, GCGR, GFRA1, GFRA2, GFRA3, GFRA4, GHR, GHRHR, GHSR, GIPR, GJB2, GLP1R, GLP2R, GNRHR, GP1BA, GP1BB, GP6, GP9, GPC1, GPC2, GPC4, GPC5, GPIHBP1, GPR135, GPR151, GPR162, GPR182, GPR20, GPR37, GPR37L1, GPR39, GPR75, GPR84, GRIN2C, GRIN2D, GRM1, GRM3, GRM4, GRM5
GRM7, GRPR, GUCY2C, GUCY2D, GYPE, HAVCR2, HCRTR1, HCRTR2, HFE, HHIP, HJV, HLA-F, HMMR, HRH1, HRH2, HRH3, HRH4, HTR1A, HTR1B, HTR1D, HTR1E, HTR1F, HTR2A, HTR2B, HTR2C, HTR4, HTR5A, HTR6, HTR7, ICOS, IFITM1, IFNAR1, IFNAR2, IFNGR1, IFNGR2, IFNLR1, IGF1R, IGF2R, IGFLR1, IL10RA, IL10RB, IL11RA, IL12RB1, IL12RB2, IL13RA1, IL13RA2, IL15RA, IL17RA, IL17RB, IL17RC
IL17RE, IL18BP, IL18R1, IL18RAP, IL1R1, IL1R2, IL1RAP, IL1RAPL1, IL1RL1, IL1RL2, IL20RA, IL20RB, IL21R, IL22RA1, IL22RA2, IL23R, IL27RA, IL2RA, IL2RB, IL2RG, IL31RA, IL36RN, IL3RA, IL4R, IL5RA, IL6R, IL6ST, IL7R, IL9R, INSR, ITGA1, ITGA10, ITGA11, ITGA2, ITGA2B, ITGA3, ITGA4, ITGA5, ITGA6, ITGA7, ITGA8, ITGA9, ITGAD, ITGAE, ITGAL, ITGAM, ITGAV, ITGAX, ITGB1, ITGB2
ITGB3, ITGB4, ITGB5, ITGB6, ITGB7, ITGB8, JMJD6, KCNA3, KCND1, KCND2, KCNJ10, KCNJ15, KCNJ4, KCNN4, KCNQ1, KCNQ3, KCNQ5, KDR, KEL, KIDINS220, KIR2DL1, KIR2DL3, KIR2DL4, KIR2DS4, KIR3DL1, KIR3DL2, KISS1R, KIT, KLB, KLRC1, KLRC2, KLRD1, KLRF1, KLRF2, KLRG1, KLRK1, KREMEN1, KREMEN2, LAIR1, LAMP1, LDLR, LEPR, LGR4, LGR5, LGR6, LHCGR, LIFR, LILRA3, LILRA4, LILRB1
LILRB2, LINGO1, LMBR1L, LPAR1, LPAR2, LPAR3, LPAR4, LRP1, LRP11, LRP2, LRP4, LRP5, LRP6, LRP8, LRRC4, LRRC4C, LSR, LTBR, LY6G6C, LY96, LYVE1, MAG, MAGED1, MARCO, MAS1, MC1R, MC2R, MC3R, MC4R, MC5R, MCAM, MCHR1, MCHR2, MERTK, MET, MFRP, MGRN1, MIP, MLNR, MMP24, MOG, MPL, MRC2, MRGPRX1, MRGPRX2, MSN, MST1R, MTNR1A, MTNR1B, MTTP
MUSK, MYLK, MYLK2, NCR3, NCSTN, NECTIN1, NECTIN2, NECTIN3, NECTIN4, NEO1, NGFR, NMBR, NMUR1, NMUR2, NOTCH1, NOTCH2, NOTCH3, NOTCH4, NPBWR1, NPBWR2, NPFFR1, NPFFR2, NPR1, NPR2, NPR3, NPSR1, NPTN, NPY1R, NPY2R, NPY4R, NPY5R, NRCAM, NRP1, NRP2, NRSN1, NRXN1, NRXN2, NRXN3, NT5E, NTRK1, NTRK2, NTRK3, NTSR1, NTSR2, OCLN, OGFR, OLR1, OPRD1, OPRK1, OPRL1
OPRM1, OR1E1, OR1G1, ORAI2, OSMR, OXTR, P2RX7, P2RY12, P2RY14, PDCD1, PDCD2, PDE1A, PDE1B, PDE1C, PDGFRA, PDGFRB, PECAM1, PGAP6, PGRMC1, PHEX, PILRA, PLA2R1, PLAUR, PLD2, PLG, PLGRKT, PLPP6, PLSCR4, PLXNA1, PLXNA2, PLXNA3, PLXNA4, PLXNB1, PLXNB2, PLXNB3, PLXNC1, PLXND1, PRLHR, PRLR, PROCR, PROKR1, PROKR2, PTCH1, PTCH2, PTGDR, PTGDR2, PTGIR, PTH1R, PTH2R, PTPRA
PTPRB, PTPRC, PTPRD, PTPRF, PTPRG, PTPRM, PTPRS, PTPRU, PTPRZ1, PVR, PVRIG, QRFPR, RAMP1, RAMP2, RAMP3, RET, RHAG, RHBDL2, RIPK1, ROBO1, ROBO2, ROBO3, ROBO4, ROR1, ROR2, RPSA, RTN4R, RTN4RL1, RXFP1, RXFP2, RXFP3, RXFP4, RXRA, RYK, S1PR1, S1PR3, S1PR4, S1PR5, SCARB1, SCARF1, SCN10A, SCN4A, SCN5A, SCN8A, SCTR, SDC1, SDC2, SDC3, SDC4, SELE
SELL, SELP, SIGLEC10, SIRPA, SIRPB1, SIRPG, SLC16A2, SLC16A4, SLC17A7, SLC18A2, SLC18A3, SLC2A2, SLC37A1, SLC40A1, SLC44A5, SLC45A3, SLC5A11, SLC9C2, SMAD3, SMO, SORCS3, SORL1, SORT1, SPN, SSTR1, SSTR2, SSTR3, SSTR4, SSTR5, ST14, STRA6, TACR1, TACR2, TACR3, TBXA2R, TEK, TFR2, TFRC, TGFBR1, TGFBR2, TGFBR3, THBD, THY1, TIE1, TIGIT, TLR1, TLR2, TLR4, TLR5, TLR6
TLR7, TLR9, TMEM222, TMEM67, TMPRSS6, TNFRSF10A, TNFRSF10B, TNFRSF10C, TNFRSF10D, TNFRSF11A, TNFRSF11B, TNFRSF12A, TNFRSF13B, TNFRSF13C, TNFRSF14, TNFRSF17, TNFRSF18, TNFRSF19, TNFRSF1A, TNFRSF1B, TNFRSF21, TNFRSF25, TNFRSF4, TNFRSF6B, TNFRSF8, TNFRSF9, TRADD, TRAF2, TRAF3, TREM1, TREM2, TRHR, TRPC3, TRPC5, TSHR, TSPAN1, TYRO3, TYROBP, UNC5A, UNC5B, UNC5C, UNC5D, UTS2R, VANGL1, VIPR1, VIPR2, VLDLR, VTCN1, XCR1, ZNRF3